G13 signaling pathway
Canis familiaris pathway, WikiPathways WP1179
This pathway was inferred from Homo sapiens pathway WP524 (r95116)] with a 100.0% conversion rate.
Classified as: G protein mediated signaling pathway via Galpha12/Galpha13 family; G protein mediated signaling pathway

The G13 subunit is an alpha unit of heterotrimeric G proteins that regulates cell processes through the use of guanine nucleotide exchange factors. G13 regulates actin cytoskeletal remodeling in cells and is essential for receptor tyrosine kinase-induced migration of fibroblast and endothelial cells.

Source: Wikipedia

Interactions (the order is not curated; it follows the arrows of the diagram):
1. GNA13 leads to ARHGEF1
2. ARHGEF1 leads to RHOA
3. RHOA leads to RTKN:PKN1:RHPN2:MYBPH:CIT:ROCK1:ROCK2 complex
4. RHOA leads to DIAPH1 + PIP5K2A
5. RHOA leads to Activated Rho A (with PIK3R2)
6. RTKN:PKN1:RHPN2:MYBPH:CIT:ROCK1:ROCK2 complex leads to Contraction & Actin-Myosin Interaction, Focal Adhesion Stress Fiber Contraction (with (PPP1CB, MYL1); dashed line)
7. DIAPH1 leads to PFN1 (dashed line)
8. PFN1 leads to Actin Polymerization (dashed line)
9. Activated Rho A leads to (ARHGDIB, ARHGDIG)
10. (ARHGDIB, ARHGDIG) leads to CDC42
11. CDC42 leads to TNK2
12. CDC42 leads to (WASL, WAS)
13. CDC42 leads to IQGAP2:IQGAP1:PIK3CD:PIK3CB:PAK3:MAP3K4:PIK3CA:RPS6KB1 complex
14. CIT leads to Cytokinesis (dashed line)
15. PIP5K2A leads to Actin Polymerization (dashed line)
16. CYFIP1 leads to Membrane Ruffling (dashed line)
17. SH3RF1 leads to MAPK10
18. MAPK10 leads to Anti-Apoptotic
19. ARHGDIG leads to RAC1
20. RAC1 leads to (CYFIP1, SH3RF1, PIP5K2A)
21. RAC1 leads to LIMK1 (dashed line)
22. RAC1 leads to IQGAP2:IQGAP1:PIK3CD:PIK3CB:PAK3:MAP3K4:PIK3CA:RPS6KB1 complex
23. LIMK1 leads to CFL1
24. WAS leads to CALM1
25. CALM1 leads to Actin Polymerization Filopodia Formation (dashed line)
26. PAK3 leads to Stress Fiber Disappearance (dashed line)
27. (CFL2, CFL1) inhibits Disassembly of Actin (dashed line)
28. IQGAP2 leads to Actin Reorganization Cell-Cell Adhesion

Genes and proteins (38): RTKN, PKN1, CFL2, RHPN2, RHOA, PFN1, ARHGEF1, CYFIP1, GNA13, IQGAP2, IQGAP1, PIK3CD, ARHGDIB, PIK3CB, SH3RF1, LIMK1, MYBPH, RAC1, TNK2, PAK3, PIP5K2A, MAPK10, CALM1, WASL, PIK3R2, PPP1CB, WAS, MAP3K4, MYL1, CIT, ARHGDIG, ROCK1, DIAPH1, PIK3CA, CDC42, RPS6KB1, ROCK2, CFL1

References:
- Neves SR et al. (2002) G protein pathways. Science. PMID 12040175